Organism: Escherichia coli K-12 MG1655
EC: 2.4.1.-
General function: Involved in biosynthetic process
Specific function: Involved in the addition of the first glucose residue to the lipopolysaccharide core

Reactions:
inner core oligosaccharide lipid A (E coli) + UDP-Glucose => glucosyl-inner core oligosaccharide lipid A + Hydrogen ion + Uridine 5'-diphosphate

Pathways:
Lipopolysaccharide biosynthesis (ec00540)

Metabolites:
(heptosyl)2-Kdo2-lipid A; glucosyl-(heptosyl)2-Kdo2-lipid A; Glucosyl-heptosyl2-KDO2-lipid A; Heptosyl2-KDO2-lipid A; Hydrogen ion; UDP-Glucose; Uridine 5'-diphosphate

Gene Ontology:
Process: biosynthetic process; metabolic process

References:
PMID 9278503, PMID 1447141, PMID 16738553, PMID 1732225, PMID 7988890, PMID 8041620

Protein: Lipopolysaccharide core biosynthesis protein rfaG (rfaG, b3631, UniProt P25740); also called Glucosyltransferase I